Pathway figure: Interfering with interferons: targeting the JAK-STAT pathway in complications of systemic juvenile idiopathic arthritis (SJIA)
Paper: Interfering with interferons: targeting the JAK-STAT pathway in complications of systemic juvenile idiopathic arthritis (SJIA). Emely L Verweyen, et al. Rheumatology (Oxford). 2022 Mar;61(3):926-935. PMC9123899, F1
Text mining of the figure suggests these Homo sapiens genes: IFNAR1, TYK2, IFNAR2, JAK1, IRF9, IFNGR1, IFNG, IFNGR2, JAK2, IFNLR1, IL10RB

Caption: Interferon-induced JAK-STAT signalling pathwaysIFN-α/β, IFN-γ and IFNλ signal via distinct receptors, but can share downstream JAK-STAT pathways and signalling molecules. Canonically, IFN-α/β and IFNλ induce assembly of the interferon-stimulated gene factor 3 (ISGF3) which promotes transcription by recognizing and binding to interferon-stimulated response elements (ISREs). IFN-γ canonically leads to the assembly of STAT1 homodimers, which migrate to the nucleus and bind to interferon gamma activation sites (GASs), inducing transcription of ISGs. Unphosphorylated STATs (U-STAT) are also able to facilate transcription via GAS.
